TOM7 (SGD:S000005014)
Organism: Saccharomyces cerevisiae S288C
Type: Gene Ontology causal activity model

Annotated activities:
- TOM7 acts in protein import into mitochondrial matrix [PMID 8641278]
- TOM7 acts in protein insertion into mitochondrial outer membrane [PMID 8641278]
Other statements:
- TOM7 (contributes to transmembrane protein transporter activity) [PMID 8641278]
- TOM7 (located in mitochondrial outer membrane) [PMID 16407407]
- TOM7 (located in mitochondrion) [PMID 24769239]
- TOM7 (part of mitochondrial outer membrane translocase complex) [PMID 8641278]